EC 4.2.3.123: beta-sesquiphellandrene synthase (BRENDA)
Reaction: (2E,6E)-farnesyl diphosphate = beta-sesquiphellandrene + diphosphate
Class: Lyases > Carbon-oxygen lyases > Acting on phosphates
Synonyms: Os08g07100, STS, TPS1

Protein in Persicaria minor: I6XZ73 [Ee 2014, Ker 2017]
Natural substrates and products in Persicaria minor: (2E,6E)-farnesyl diphosphate -> beta-sesquiphellandrene + diphosphate [Ker 2017]
Substrates and products in Persicaria minor: (2E,6E)-farnesyl diphosphate -> beta-sesquiphellandrene + diphosphate [Ee 2014]; enzyme additionally has been characterized as sesquiterpene synthase, EC 4.2.3.6 [Ee 2014]; the recombinant purified enzyme catalyses the synthesis of beta-sesquiphellandrene, not alpha-farnesene, GC-MS analysis of enzyme reaction products, overview. The major product is beta-sesquiphellandrene (KI:1516, about 97%) and beta-farnesene (about 3%) as a minor product [Ker 2017]
Metals and ions in Persicaria minor: Mg2+ (enzyme PmSTS contains an altered conserved metal binding motif) [Ker 2017]
KM in Persicaria minor: Michaelis-Menten steady-state kinetics [Ker 2017]; 0.0102 mM for (2E,6E)-farnesyl diphosphate (pH 8.0, 30°C, recombinant enzyme mutant PmSTS_DELTA124) [Ker 2017]
kcat in Persicaria minor: 0.078 s-1 for (2E,6E)-farnesyl diphosphate (pH 8.0, 30°C, recombinant enzyme mutant PmSTS_DELTA124) [Ker 2017]
kcat/KM in Persicaria minor: 7.65 mM-1 s-1 for (2E,6E)-farnesyl diphosphate (pH 8.0, 30°C, recombinant enzyme mutant PmSTS_DELTA124) [Ker 2017]
Function in Persicaria minor: physiological function (generation of transgenic Arabiopsis thaliana by Agrobacterium-mediated overexpression. Transgenic plants have long hypocotyls, green leaves, and long main roots with the formation of lateral roots. In contrast, the nontransformants show short hypocotyls, bleached out leaves, and no lateral root formation. Transgenic plants show delayed growth, smaller basal rosette leaves and shorter and fewer flowering stems and fewer seeds, compared to the wild-type) [Ee 2014]; evolution (the enzyme belongs to the sesquiterpene synthases, it contains the NSE/DTE motif commonly found in terpene synthases) [Ker 2017]; homology model of PmSTS shows the structure domain and active site of the enzyme using the structures of monoterpene synthase Salvia officinalis (+)-bornyl diphosphate synthase (PDB ID 1N20) and Mentha spicata 4S-limonene synthase (PDB ID 2ONG), and sesquiterpene Nicotiana tabacum 5-epi-aristolochene synthase (PDB ID 3M01), Gossypium arboreum beta-cadinene synthase (PDB ID 3G4F) and Artemisia annua alpha-bisabolol synthase (PDB ID 4FJQ). The homology structure of PmSTS that allows good fitting of a substrate analogue into the catalytic active site suggests that PmSTS may adopt a sesquiterpene biosynthesis mechanism similar to other plant sesquiterpene synthases [Ker 2017]
Localisation in Persicaria minor: cytosol [Ee 2014]
Source tissue in Persicaria minor: leaf [Ker 2017]; stem [Ker 2017]
Variants in Persicaria minor: N-terminal truncation, resulting in mutant PmSTS_DELTA124, does not affect the enzyme activity of PmSTS [Ker 2017]
Subunits in Persicaria minor: x * 6100, calculated [Ee 2014]
Molecular weight in Persicaria minor: 6100 Da (x * 6100, calculated) [Ee 2014]; 65000 Da (gel filtration) [Ker 2017]
pH optimum in Persicaria minor: 8 (recombinant enzyme) [Ker 2017]
pH range in Persicaria minor: 6-10 (activity range, profile overview) [Ker 2017]
Temperature optimum in Persicaria minor: 30 °C (recombinant enzyme) [Ker 2017]
Temperature range in Persicaria minor: 20-45 °C (and below, activity range, profile overview. At 40°C, the enzymatic activity is less than 40% compared to that at 30°C, inactivation at 50°C) [Ker 2017]
pI in Persicaria minor: 5.3 (calculated) [Ee 2014]
Cloning in Persicaria minor: sequence comparisons and phylogenetic analysis, recombinant expression of N-terminally His-tagged and N-terminally truncated enzyme PmSTS_DELTA124 in Escherichia coli strain BL21(DE3) [Ker 2017]
Purification in Persicaria minor: recombinant His6-tagged enzyme PmSTS from Escherichia coli strain BL21(DE3), the recombinant enzyme has an N-terminal truncation, that dramatically improves the homogeneity of PmSTS during protein purification, suggesting that the disordered N-terminal region may have caused the formation of soluble aggregate [Ker 2017]
Names used in Persicaria minor: STS [Ee 2014]; PmSTS [Ker 2017]

Protein in Sorghum bicolor: TPS1 (C5YHH7), TPS2 (C5YHI2) (TPS1 (C5YHH7): putative) [Zhuang 2012]
Natural substrates and products in Sorghum bicolor: (2E,6E)-farnesyl diphosphate -> beta-sesquiphellandrene + diphosphate [Zhuang 2012]
Substrates and products in Sorghum bicolor: (2E,6E)-farnesyl diphosphate -> beta-sesquiphellandrene + diphosphate (product: products of Sorghum bicolor Tps2 gene product are 1.6% (E)-alpha-bergamotene, 1.7% sesquiabinene A, 5.5% (E)-beta-farnesene, 6.7% zingiberene, 6.5% beta-bisabolene, 78.0% beta-sesquiphellandrene) [Zhuang 2012]; (E,E)-farnesyl diphosphate -> beta-sesquiphellandrene + diphosphate (product: products of Sorghum bicolor Tps1 gene product are 1.4% 7-epi-sesquithujene, 0.5% (E)-alpha-bergamotene, 1.0% sesquiabinene A, 2.7% (E)-beta-farnesene, 61.4% zingiberene, 5.2% beta-bisabolene, 27.8% beta-sesquiphellandrene) [Zhuang 2012]; in addition to using farnesyl diphosphate, Tps1 accepts geranyl diphosphate as a substrate. Myrcene, limonene and alpha-terpinolene are the major products for geranyl diphosphate substrate [Zhuang 2012]; in addition to using farnesyl diphosphate, Tps2 accepts geranyl diphosphate as a substrate. Myrcene and limonene are the major products for geranyl diphosphate substrate [Zhuang 2012]
Expression in Sorghum bicolor: up-regulated (expression is induced after caterpillar-damage to the plant) [Zhuang 2012]
Variants in Sorghum bicolor: L401V (products are 0.4% 7-epi-sesquithujene, 0.7% (E)-alpha-bergamotene, 1.5% sesquiabinene A, 6.2% (E)-beta-farnesene, 0% gamma-curcumene, 8.4% zingiberene, 9.5% beta-bisabolene, 73.3% beta-sesquiphellandrene) [Zhuang 2012]; L401V/V435S (products 1.3% 7-epi-sesquithujene, 0% (E)-alpha-bergamotene, 2.1% sesquiabinene A, 17.6% (E)-beta-farnesene, 0% gamma-curcumene, 5.8% zingiberene, 30.6% beta-bisabolene, 42.6% beta-sesquiphellandrene) [Zhuang 2012]; L405L (products are 0.9% 7-epi-sesquithujene, 1.1% (E)-alpha-bergamotene, 0.6% sesquiabinene A, 3.3% (E)-beta-farnesene, 0% gamma-curcumene, 37.5% zingiberene, 7.6% beta-bisabolene, 49.0% beta-sesquiphellandrene) [Zhuang 2012]; V435S (products are 2.2% 7-epi-sesquithujene, 0% (E)-alpha-bergamotene, 1.7% sesquiabinene A, 5% (E)-beta-farnesene, 0% gamma-curcumene, 17.8% zingiberene, 32.3% beta-bisabolene, 41% beta-sesquiphellandrene) [Zhuang 2012]; Y369S (products are 1.1% 7-epi-sesquithujene, 0.7% (E)-alpha-bergamotene, 1.3% sesquiabinene A, 48.4% (E)-beta-farnesene, 0.4% gamma-curcumene, 44.8% zingiberene, 1.3% beta-bisabolene, 2.0% beta-sesquiphellandrene) [Zhuang 2012]; Y369S /V435S (products are 2.5% 7-epi-sesquithujene, 2.9% (E)-alpha-bergamotene, 3.8% sesquiabinene A, 29.6% (E)-beta-farnesene, 0% gamma-curcumene, 18.6% zingiberene, 17.9% beta-bisabolene, 24.7% beta-sesquiphellandrene) [Zhuang 2012]; Y369S/L401V (products are 2.0% 7-epi-sesquithujene, 11.4% (E)-alpha-bergamotene, 17.6% sesquiabinene A, 29.6% (E)-beta-farnesene, 4.9% gamma-curcumene, 8.2% zingiberene, 6.3% beta-bisabolene, 20% beta-sesquiphellandrene) [Zhuang 2012]; Y369S/L401V/V435S (products are 2.0% 7-epi-sesquithujene, 6.2% (E)-alpha-bergamotene, 10.1% sesquiabinene A, 36.6% (E)-beta-farnesene, 0% gamma-curcumene, 8.2% zingiberene, 12.6% beta-bisabolene, 24.3% beta-sesquiphellandrene) [Zhuang 2012]; Y373S (products are 3.3% 7-epi-sesquithujene, 15.6% (E)-alpha-bergamotene, 10.6% sesquiabinene A, 38.9% (E)-beta-farnesene, 0.0% gamma-curcumene, 9.8% zingiberene, 5.0% beta-bisabolene, 16.8% beta-sesquiphellandrene) [Zhuang 2012]
Crystal structure in Sorghum bicolor: modeling of three-dimensional structure, based on crystal structure of the 5-epi-aristolochene synthase from tobacco [Zhuang 2012]
Cloning in Sorghum bicolor: expression in Escherichia coli [Zhuang 2012]
Names used in Sorghum bicolor: TPS1 [Zhuang 2012]

Protein in Oryza sativa: Q0J7R9 [Zhuang 2012]
Substrates and products in Oryza sativa: (2E,6E)-farnesyl diphosphate -> beta-sesquiphellandrene + diphosphate (product: products of Oryza sativa Os08g07100 gene product are 2.5% 7-epi-sesquithujene, 5.7% (E)-alpha-bergamotene, 5.7% sesquiabinene A, 11.9% (E)-beta-farnesene, 1.5% gamma-curcumene, 30.1% zingiberene, 12.3% beta-bisabolene, 19.1% beta-sesquiphellandrene, 11.2% (E)-gamma-bisabolene) [Zhuang 2012]
Variants in Oryza sativa: L405V (products are 1.9% 7-epi-sesquithujene, 8.1% (E)-alpha-bergamotene, 8.9% sesquiabinene A, 23.9% (E)-beta-farnesene, 0% gamma-curcumene, 9.7% zingiberene, 12.0% beta-bisabolene, 26.6% beta-sesquiphellandrene, 8.9% (E)-gamma-bisabolene) [Zhuang 2012]; L405V/Y373S (products are 1.2% 7-epi-sesquithujene, 23.6% (E)-alpha-bergamotene, 17.7% sesquiabinene A, 53.0% (E)-beta-farnesene, 0% gamma-curcumene, 0.6% zingiberene, 1.3% beta-bisabolene, 2.6% beta-sesquiphellandrene, 0% (E)-gamma-bisabolene) [Zhuang 2012]; Y373S (products are 7.6% 7-epi-sesquithujene, 24.8% (E)-alpha-bergamotene, 18.2% sesquiabinene A, 38.5% (E)-beta-farnesene, 0% gamma-curcumene, 4.7% zingiberene, 2.5% beta-bisabolene, 3.7% beta-sesquiphellandrene, 0% (E)-gamma-bisabolene) [Zhuang 2012]
Names used in Oryza sativa: Os08g07100 [Zhuang 2012]

References:
[Zhuang 2012] Zhuang, X.; Koellner, T.G.; Zhao, N.; Li, G.; Jiang, Y.; Zhu, L.; Ma, J.; Degenhardt, J.; Chen, F. Dynamic evolution of herbivore-induced sesquiterpene biosynthesis in Sorghum and related grass crops (2012), Plant J., 69, 70-80.
[Ee 2014] Ee, S.F.; Mohamed-Hussein, Z.A.; Othman, R.; Shaharuddin, N.A.; Ismail, I.; Zainal, Z. Functional characterization of sesquiterpene synthase from Polygonum minus (2014), ScientificWorldJournal, 2014, 840592.
[Ker 2017] Ker, D.S.; Pang, S.L.; Othman, N.F.; Kumaran, S.; Tan, E.F.; Krishnan, T.; Chan, K.G.; Othman, R.; Hassan, M.; Ng, C.L. Purification and biochemical characterization of recombinant Persicaria minor beta-sesquiphellandrene synthase (2017), PeerJ, 5, e2961 .